Reaction: (5Z,8Z,11Z,14Z)-eicosatetraenoate (MNXM1107770) + Monoacylglycerol 2 (homo sapiens C18:0) cytosol (MNXM146592) = Diacylglycerol (homo sapiens, C18:0, C20:4) cytosol (MNXM146144) + H2O (WATER)
Not balanced or not checked.
Compounds:
- (5Z,8Z,11Z,14Z)-eicosatetraenoate (MNXM1107770; chebi:32395), C20H31O2, charge -1, SMILES CCCCC/C=C\C/C=C\C/C=C\C/C=C\CCCC(=O)[O-]
- Monoacylglycerol 2 (homo sapiens C18:0) cytosol (MNXM146592; biggM:mag_hs_18_0)
- Diacylglycerol (homo sapiens, C18:0, C20:4) cytosol (MNXM146144; biggM:dag_hs_18_0_20_4)
- H2O (WATER; mnx:WATER), H2O, charge 0, SMILES [H]O[H]

The same reaction in each source database:
- BiGG: H+ + Arachidonic acid + Monoacylglycerol 2 (homo sapiens C18:0) cytosol = H2O H2O + Diacylglycerol (homo sapiens, C18:0, C20:4) cytosol

Names: LPS2 18 0 20 4

Source identifiers: BiGG LPS2_18_0_20_4
MetaNetX MNXR101212
